EC 1.8.1.6: cystine reductase (BRENDA)
Reaction: 2 L-cysteine +
Synonyms: CysR, cystine reductase (NADH), cystine reductase (NADH2), EC 1.6.4.1, L-cysteine:NAD+ oxidoreductase, NADH-dependent cystine reductase, NADH2:L-cystine oxidoreductase, reductase, cystine
BRENDA pathways: cysteine metabolism
KEGG pathways: Cysteine and methionine metabolism; Glutathione metabolism

Romano, A.H.; Nickerson, W.J. Cystine reductase of pea seeds and yeasts (1954), J. Biol. Chem., 208, 409-416.
Organisms: Candida albicans, Pisum sativum, Saccharomyces cerevisiae
Substrates and products: NADH + L-cystine -> NAD+ + L-cysteine [Saccharomyces cerevisiae, Pisum sativum, Candida albicans]
Cofactors: NADH [Saccharomyces cerevisiae, Pisum sativum, Candida albicans]
Source tissue: seed [Pisum sativum]

Maresca, B.; Jacobson, E.; Medoff, G.; Kobayashi, G. Cystine reductase in the dimorphic fungus Histoplasma capsulatum (1978), J. Bacteriol., 135, 987-992.
Organisms: Histoplasma capsulatum
Natural substrates and products: NADH + L-cystine -> ? (the enzyme may provide reduced sulfhydryl groups involved in the transition of mycelium to yeast form)
Substrates and products: NADH + L-cystine -> NAD+ + L-cysteine
Cofactors: NADH
Inhibitors (-): p-chloromercuriphenylsulfonic acid (strong)
KM: 0.11 mM for L-cystine
Source tissue: the enzyme is phase specific it is not present in mycelium appears early in the transition of mycelium to yeast

Thibert, R.J.; Sarwar, M.; Carroll, J.E. Simultaneous determination of cysteine and cystine using N-bromosuccinimide: application in an enzymic system - cystine reductase (1969), Mikrochim. Acta, 3, 615-624.
Organisms: Saccharomyces cerevisiae
Substrates and products: NADH + L-cystine -> NAD+ + L-cysteine
Cofactors: NADH

Carroll, J.E.; Kosicki, G.W.; Thibert, R.J. alpha-Substituted cystines as possible substrates for cystine reductase and L-amino acid oxidase (1970), Biochim. Biophys. Acta, 198, 601-603.
Organisms: Saccharomyces cerevisiae
Substrates and products: NADH + L-cystine -> NAD+ + L-cysteine
Cofactors: NADH
KM: 0.9 mM for L-cystine

Kim, S.K.; Rahman, A.; Conover, R.C.; Johnson, M.K.; Mason, J.T.; Gomes, V.; Hirasawa, M.; Moore, M.L.; Leustek, T.; Knaff, D.B. Properties of the cysteine residues and the iron-sulfur cluster of the assimilatory 5-adenylyl sulfate reductase from Enteromorpha intestinalis (2006), Biochemistry, 45, 5010-5018.
Organisms: Ulva intestinalis
Substrates and products: L-cystine + glutathione -> L-cysteine + GSSG
Specific activity: 180 µmol/min/mg
Cloning: expressed in Escherichia coli
Purification: Ni2+ affinity column chromatography

Ondarza, R.N.; Iturbe, A.; Hernandez, E. The effects by neuroleptics, antimycotics and antibiotics on disulfide reducing enzymes from the human pathogens Acanthamoeba polyphaga and Naegleria fowleri (2007), Exp. Parasitol., 115, 41-47.
Organisms: Acanthamoeba polyphaga, Naegleria fowleri
Substrates and products: NADH + L-cystine + H+ -> NAD+ + L-cysteine [Naegleria fowleri, Acanthamoeba polyphaga]
Activators (+): amphotericin (29% enhancement of activity at a concentration of 0.032 mg/ml) [Acanthamoeba polyphaga]; Mepacrine (56% enhancement of activity at a concentration of 0.032 mg/ml) [Acanthamoeba polyphaga]; metronidazole (4fold stimulation at a concentration of 0.032 mg/ml) [Naegleria fowleri]; rifampicin (147% enhancement of activity at a concentration of 0.032 mg/ml) [Acanthamoeba polyphaga]
Inhibitors (-): amphotericin (100% inhibition at a concentration of 0.032 mg/ml) [Naegleria fowleri]; chlorpromazine (100% inhibition at a concentration of 0.032 mg/ml) [Acanthamoeba polyphaga, Naegleria fowleri]; ketoconazole (100% inhibition at a concentration of 0.032 mg/ml) [Acanthamoeba polyphaga]; Mepacrine (100% inhibition at a concentration of 0.032 mg/ml) [Naegleria fowleri]; metronidazole (26% inhibition at a concentration of 0.032 mg/ml) [Acanthamoeba polyphaga]; miconazole (100% inhibition at a concentration of 0.032 mg/ml) [Acanthamoeba polyphaga, Naegleria fowleri]; Pentamidine (58% inhibition at a concentration of 0.032 mg/ml) [Acanthamoeba polyphaga]; trifluoroperazine (100% inhibition at a concentration of 0.032 mg/ml) [Acanthamoeba polyphaga, Naegleria fowleri]
Names used: CysR [Naegleria fowleri, Acanthamoeba polyphaga]

Pader, I.; Sengupta, R.; Cebula, M.; Xu, J.; Lundberg, J.O.; Holmgren, A.; Johansson, K.; Arner, E.S. Thioredoxin-related protein of 14 kDa is an efficient L-cystine reductase and S-denitrosylase (2014), Proc. Natl. Acad. Sci. USA, 111, 6964-6969 .
Organisms: Homo sapiens
Protein: TXNDC17 (Q9BRA2)
Natural substrates and products: L-cystine + NADH + H+ -> 2 L-cysteine + NAD+; enzyme TRP14 not being able to reduce any classical protein disulfide substrates of thioredoxin 1, Trx1. Trx1-mediated L-cystine reduction is inefficient in the presence of other preferred Trx1 substrates whereas, conversely, TRP14 seems to be a more dedicated L-cystine reductase
Substrates and products: enzyme TRP14 has S-denitrosylase activity performing GSNO reduction with realease of NO, it is also active with L-CysSNO
Cofactors: NADH
KM: Michaelis-Menten kinetics; 0.0008 mM for L-cystine (pH 7.5, 22°C, wild-type enzyme TRP14)
kcat: 30.3 s-1 for L-cystine (pH 7.5, 22°C, wild-type enzyme TRP14)
kcat/KM: 37875 mM-1 s-1 for L-cystine (pH 7.5, 22°C, wild-type enzyme TRP14)
Function: evolution (the enzyme belongs to the member of the thioredoxin (Trx)-fold protein family. The enzyme lacks activity with classical thioredoxin, Trx1, substrates. Human enzyme TRP14 has high enzymatic activity in reduction of L-cystine, where the catalytic efficiency coupled to Trx reductase 1 (TrxR1) using NADPH is fivefold higher than the activity of enzyme Trx1 alone. Trx1-mediated L-cystine reduction is inefficient in the presence of other preferred Trx1 substrates whereas, conversely, TRP14 seems to be a more dedicated L-cystine reductase); the disulfide/dithiol motif formed by Cys43 and Cys46 is the active site of TRP14
Localisation: cytosol
Source tissue: A-431 cell (high enzyme expression level); HEK-293 cell
Variants: C43S/C46S (site-directed mutagenesis, inactive mutant); C46S (site-directed mutagenesis, the mutant shows reduced activity compared to the wild-type enzyme); knockdown and overexpression of TRP14 affect total L-cystine reduction capacity and S-nitrosoprotein levels in crude HEK-293 cell lysate
pH optimum: 7.5 (assay at)
Temperature optimum: 22 °C (assay at room temperature)
Cloning: recombinant expression of wild-type and mutant enzymes in Escherichia coli strain BL21(DE3)
Purification: recombinant wild-type and mutant enzymes from Escherichia coli strain Bl21(DE3)
Names used: L-cystine reductase; thioredoxin domain containing 17; thioredoxin-like 5; TRP14; TXNDC17; TXNL5

Mironov, A.; Seregina, T.; Shatalin, K.; Nagornykh, M.; Shakulov, R.; Nudler, E. CydDC functions as a cytoplasmic cystine reductase to sensitize Escherichia coli to oxidative stress and aminoglycosides (2020), Proc. Natl. Acad. Sci. USA, 117, 23565-23570 .
Organisms: Escherichia coli
Natural substrates and products: L-cystine + NADH + H+ -> 2 L-cysteine + NAD+
Function: metabolism (the enzyme complex CydDC does not export L-cysteine from cytoplasm, but rather reduces cytoplasmic cystine); physiological function (the enzyme sensitizes Escherichia coli to oxidative (H2O2) stress and aminoglycosides)
Localisation: membrane
Names used: CydDC